MNXR145877: phosphatidate transport via ABC system (n-C14:0, periplasm)

Reaction: H(+) [side 1] + ADP [side 1] + 1,2-ditetradecanoyl-sn-glycerol 3-phosphate [side 2] + phosphate [side 1] = ATP [side 1] + 1,2-ditetradecanoyl-sn-glycerol 3-phosphate [side 1] + H2O [side 1]
Mass and charge balanced. Transport between compartments.
Compounds:
- H(+) (MNXM1; mnx:PROTON), H, charge 1, SMILES [H+]
- ADP (MNXM40333; chebi:456216), C10H12N5O10P2, charge -3, SMILES NC1=NC=NC2=C1N=CN2[C@@H]1O[C@H](COP(=O)([O-])OP(=O)([O-])[O-])[C@@H](O)[C@H]1O
- 1,2-ditetradecanoyl-sn-glycerol 3-phosphate (MNXM737416; seedM:cpd15522)
- phosphate (MNXM9; chebi:43474), HO4P, charge -2, SMILES [H]OP(=O)([O-])[O-]
- ATP (MNXM3; chebi:30616), C10H12N5O13P3, charge -4, SMILES NC1=NC=NC2=C1N=CN2[C@@H]1O[C@H](COP(=O)([O-])OP(=O)([O-])OP(=O)([O-])[O-])[C@@H](O)[C@H]1O
- H2O (WATER; mnx:WATER), H2O, charge 0, SMILES [H]O[H]

The same reaction in each source database:
- ModelSEED rxn09054 (phosphatidate transport via ABC system (n-C14:0, periplasm); PA140abcpp; phosphatidate transport via ABC system (n-C14:0)): H2O [inside] + ATP [inside] + 1,2-ditetradecanoyl-sn-glycerol 3-phosphate [inside] = ADP [inside] + Phosphate [inside] + H+ [inside] + 1,2-ditetradecanoyl-sn-glycerol 3-phosphate [outside]
